Kinetic measurements of one enzymatic reaction
Homo sapiens: S-methyl-5'-thioadenosine phosphorylase (EC 2.4.2.28), MTAP (Q13126). Source: Purification and characterization of 5'-deoxy-5'-methylthioadenosine (MTA) phosphorylase from human liver (PMID 1903946).
  forward direction; tissue liver; pH 7, 37 °C; Km(8-Azaadenine) 1.1e-05 ± 9e-07 M, concentration(5-Methylthio-D-ribose 1-phosphate) 0.0004 M, concentration(unknown compound) 4.444e-08 to 1.778e-07 M s^-1

Reaction: 5-Methylthio-D-ribose 1-phosphate + 8-Azaadenine <-> Phosphate + 5'-Deoxy-5'-(methylthio)-8-azaadenosine (SABIO-RK)